7-cyano-7-deazaguanine biosynthesis in Legionella pneumophila subsp. pneumophila (strain Philadelphia 1 / ATCC 33152 / DSM 7513)

Class: Purine metabolism

Member: 7-cyano-7-deazaguanine synthase, gene queC (lpg2886), UniProt Q5ZRJ5, EC 6.3.4.20
  7-carboxy-7-carbaguanine + NH4(+) + 2 ATP => 7-cyano-7-carbaguanine + 2 AMP + 2 diphosphate + 2 H(+) [RHEA:27982]
  7-carboxy-7-carbaguanine + ATP + H(+) => 7-carboxyadenylyl-7-carbaguanine + diphosphate [RHEA:85175]
  7-carboxyadenylyl-7-carbaguanine + NH4(+) => 7-amido-7-carbaguanine + AMP + 2 H(+) [RHEA:85179]
  7-amido-7-carbaguanine + ATP => 7-iminomethyladenylyl-7-carbaguanine + diphosphate [RHEA:85183]
  7-iminomethyladenylyl-7-carbaguanine => 7-cyano-7-carbaguanine + AMP + H(+) [RHEA:85187]
  Cofactors: Zn(2+)
  Evidence for the pathway: by sequence model
